Loss Galnt3 alters Muc10 glycosylation and the composition of the oral microbiome
Organism: Mus musculus
Type: Gene Ontology causal activity model
NOT READY FOR PRODUCTION - waiting for correct GO term for Prol1 and 2 PRO terms for Prol1 isoforms

Activities in causal order:
1. polypeptide N-acetylgalactosaminyltransferase activity, enabled by Galnt3 [PMID 31882545]
   input: PR:000059636 [PMID 31882545]
   part of: protein O-linked glycosylation (occurs in cytoplasm) [PMID 31882545]
2. activity of PR:000059636 [PMID 31882545]
   is causally upstream of or within step 3 (host-mediated modulation of oral microbiota composition) [PMID 31882545]
3. host-mediated modulation of oral microbiota composition
   occurs in: extracellular region [PMID 31882545]; saliva [PMID 31882545]

Gene products: Galnt3